a glycyl-[AlmF glycyl-carrier protein] (cpd48748) in ModelSEED biochemistry

formula C16H30N4O9PR2S, charge 1; SMILES *[NH2+][C@@H](COP(=O)([O-])OCC(C)(C)[C@@H](O)C(=O)NCCC(=O)NCCSC(=O)C[NH3+])C(*)=O

MetaCyc Glycyl-AlmF

Consumed in:
- glycine-modified Kdo-lipid A (Vibrio cholerae serogroup O1 El Tor) + a glycyl-[AlmF glycyl-carrier protein] <=> H+ + diglycine-modified Kdo-lipid A (Vibrio cholerae serogroup O1 El Tor) + an [AlmF glycyl-carrier protein] (rxn57024)
- phospho-alpha-Kdo-lipid A (Vibrio cholerae serogroup O1 El Tor) + a glycyl-[AlmF glycyl-carrier protein] <=> glycine-modified Kdo-lipid A (Vibrio cholerae serogroup O1 El Tor) + an [AlmF glycyl-carrier protein] (rxn59977)